1,3,7,9-tetramethyluric acid
Rattus norvegicus, Comparative Toxicogenomics Database, MeSH C077059

Interactions in context:
- 1,3,7,9-tetramethyluric acid inhibits the reaction [[Dietary Fats co-treated with Ethanol co-treated with Carbon Tetrachloride] results in increased expression of CTNNB1 protein] (PMID 35872049)
- 1,3,7,9-tetramethyluric acid inhibits the reaction [[Dietary Fats co-treated with Ethanol co-treated with Carbon Tetrachloride] results in increased expression of CYP7A1 protein] (PMID 35872049)
- 1,3,7,9-tetramethyluric acid inhibits the reaction [[Dietary Fats co-treated with Ethanol co-treated with Carbon Tetrachloride] results in increased expression of CYP8B1 protein] (PMID 35872049)
- 1,3,7,9-tetramethyluric acid inhibits the reaction [[Dietary Fats co-treated with Ethanol co-treated with Carbon Tetrachloride] results in increased expression of IL1B protein] (PMID 35872049)
- 1,3,7,9-tetramethyluric acid inhibits the reaction [[Dietary Fats co-treated with Ethanol co-treated with Carbon Tetrachloride] results in decreased expression of NR1H4 protein] (PMID 35872049)
- 1,3,7,9-tetramethyluric acid inhibits the reaction [[Dietary Fats co-treated with Ethanol co-treated with Carbon Tetrachloride] results in decreased phosphorylation of PRKAA1 protein] (PMID 35872049)
- 1,3,7,9-tetramethyluric acid inhibits the reaction [[Dietary Fats co-treated with Ethanol co-treated with Carbon Tetrachloride] results in decreased phosphorylation of PRKAA2 protein] (PMID 35872049)
- 1,3,7,9-tetramethyluric acid inhibits the reaction [[Dietary Fats co-treated with Ethanol co-treated with Carbon Tetrachloride] results in increased expression of SCD mRNA] (PMID 35872049)
- 1,3,7,9-tetramethyluric acid inhibits the reaction [[Dietary Fats co-treated with Ethanol co-treated with Carbon Tetrachloride] results in decreased expression of SIRT3 protein] (PMID 35872049)
- 1,3,7,9-tetramethyluric acid inhibits the reaction [[Dietary Fats co-treated with Ethanol co-treated with Carbon Tetrachloride] results in increased expression of TGFB1 protein] (PMID 35872049)
- 1,3,7,9-tetramethyluric acid inhibits the reaction [[Dietary Fats co-treated with Ethanol co-treated with Carbon Tetrachloride] results in increased expression of TNF protein] (PMID 35872049)

Effects on cell and tissue processes:
- 1,3,7,9-tetramethyluric acid results in increased negative regulation of cholesterol storage, in Liver (PMID 35872049)
- 1,3,7,9-tetramethyluric acid results in increased negative regulation of hepatic stellate cell activation, in Liver (PMID 35872049)
